# hsa-miR-6845-5p

Organism: Homo sapiens
Source: miRTarBase
Content: experimentally tested microRNA to target interactions; genes are those of the organism named

Weak evidence from HITS-CLIP, PMID 19536157 (7):
ACIN1 EIF1AD MVK PIGO RPTN THBS2 TOM1

Weak evidence from HITS-CLIP, PMID 23313552 (3):
ITPRIPL2 SLC39A1 ZBTB46

Weak evidence from HITS-CLIP, PMID 23824327 (9):
AMER1, PER1, FBXO21, DNMBP, PHLDA3, NKX2-3, SH3BP2, BCL9L, PAK4

Weak evidence from PAR-CLIP, PMID 20371350 (4):
- CCNB1 (cyclin B1)
- NIBAN2 (niban apoptosis regulator 2)
- RHOA (ras homolog family member A)
- RBM23 (RNA binding motif protein 23)

Weak evidence from PAR-CLIP, PMID 21572407 (1):
TJAP1

Weak evidence from PAR-CLIP, PMID 22012620 (2):
ANKRD13C-DT, OSBPL5

Weak evidence from PAR-CLIP, PMID 22100165 (1):
SELENON

Weak evidence from PAR-CLIP, PMID 22291592 (4):
ADAMTS14, DPY19L1, LDLRAD2, TAGLN

Weak evidence from PAR-CLIP, PMID 23446348 (2):
- HNRNPA0 (heterogeneous nuclear ribonucleoprotein A0)
- ANKRD52 (ankyrin repeat domain 52)

Weak evidence from PAR-CLIP, PMID 23592263 (14):
BICDL1, COX10, DDI2, GATAD2A, KDELR1, NKX2-2, NOC2L, PPP1R11, RAD50, SEMA7A, TBC1D28, TECPR2, TMEM254, WFIKKN2

Weak evidence from PAR-CLIP, PMID 23708386 (2):
SSTR3 TMEM179

Weak evidence from PAR-CLIP, PMID 24398324 (1):
- TXNIP (thioredoxin interacting protein)

Weak evidence from PAR-CLIP, PMID 26701625 (15):
BAP1 GRAMD1B COLGALT1 TOMM40 SEMA6B U2AF2 EPHA2 CTXN1 SMYD5 NUP62 HDGF FKBP8 DOT1L MAP2K3 RNF40

Weak evidence from PAR-CLIP, PMID 27292025 (2):
DNMT3A, ALDH6A1
